Relations of Homo sapiens KRT3 in Comparative Toxicogenomics Database, through Pathway Commons
Gene-to-gene relations here were derived automatically, often by joining two papers through a shared chemical. They need not mean that one gene acts on the other.

KRT3 is affected by CGP 52608 [PMID 28238834]; atrazine [PMID 22378314]; benzo[a]pyrene [PMID 27901495, 30157460]; benzo[e]pyrene [PMID 30157460]; methapyrilene [PMID 30157460]; sodium arsenite [PMID 34032870]; triclosan [PMID 30510588].
KRT3 is in a complex with RORA.